2,3,2-tetramine
Homo sapiens, Comparative Toxicogenomics Database, MeSH C022177

2,3,2-tetramine results in increased expression of protein:
- CCS (PMID 12832419)
- SOD2 (PMID 15388883)

Interactions in context:
- Copper Sulfate inhibits the reaction [2,3,2-tetramine results in increased expression of CCS protein] (PMID 12832419)

Effects on cell and tissue processes:
- [2,3,2-tetramine co-treated with alpha-Tocopherol] results in increased cell death, in Blood Cells, HL-60 Cells (PMID 15388883)
- [2,3,2-tetramine co-treated with Ascorbic Acid] results in increased cell death, in Blood Cells, HL-60 Cells (PMID 15388883)
- 2,3,2-tetramine promotes the reaction [Paraquat results in increased positive regulation of cell death], in Jurkat Cells (PMID 29058724)
- 2,3,2-tetramine results in increased positive regulation of cell death, in Jurkat Cells (PMID 29058724)
- 2,3,2-tetramine affects regulation of mitochondrial membrane potential, in Blood Cells, HL-60 Cells (PMID 15388883)
